type II protein arginine methyltransferase
Rhea reaction RHEA:48108

Enzyme classification: EC 2.1.1.320, type II protein arginine methyltransferase
Equation: L-arginyl-[protein] + 2 S-adenosyl-L-methionine = N(omega),N(omega)'-dimethyl-L-arginyl-[protein] + 2 S-adenosyl-L-homocysteine + 2 H(+)
Left side:
- L-arginyl-[protein]: GENERIC:10532; reactive part L-arginine residue (CHEBI:29965)
- 2 x S-adenosyl-L-methionine [S-adenosyl-L-methionine zwitterion]: CHEBI:59789; formula C15H23N6O5S, charge 1; SMILES C[S+](CC[C@H]([NH3+])C(=O)[O-])C[C@H]1O[C@@H](n2cnc3c(N)ncnc32)[C@H](O)[C@@H]1O
Right side:
- N(omega),N(omega)'-dimethyl-L-arginyl-[protein]: GENERIC:11992; reactive part N(omega),N(omega)'-dimethyl-L-arginine residue (CHEBI:88221)
- 2 x S-adenosyl-L-homocysteine [S-adenosyl-L-homocysteine zwitterion]: CHEBI:57856; formula C14H20N6O5S, charge 0; SMILES Nc1ncnc2c1ncn2[C@@H]1O[C@H](CSCC[C@H]([NH3+])C(=O)[O-])[C@@H](O)[C@H]1O
- 2 x H(+) [hydron]: CHEBI:15378; formula H, charge 1; SMILES [H+]
Reaction SMILES (left to right): *N[C@@H](CCCNC(N)=[NH2+])C(*)=O.C[S+](CC[C@H]([NH3+])C(=O)[O-])C[C@H]1O[C@@H](N2C=NC3=C2N=CN=C3N)[C@H](O)[C@@H]1O.C[S+](CC[C@H]([NH3+])C(=O)[O-])C[C@H]1O[C@@H](N2C=NC3=C2N=CN=C3N)[C@H](O)[C@@H]1O>>*N[C@@H](CCCN/C(NC)=[NH+]/C)C(*)=O.NC1=NC=NC2=C1N=CN2[C@@H]1O[C@H](CSCC[C@H]([NH3+])C(=O)[O-])[C@@H](O)[C@H]1O.NC1=NC=NC2=C1N=CN2[C@@H]1O[C@H](CSCC[C@H]([NH3+])C(=O)[O-])[C@@H](O)[C@H]1O.[H+].[H+]
Status: approved, chemically balanced.
Gene Ontology function: GO:0035243 protein-arginine omega-N symmetric methyltransferase activity
Cross-references: KEGG R11220; MetaCyc RXN-17120
Comment: Multi-step reaction: RHEA:48100 and RHEA:48112

Enzymes curated in Swiss-Prot (26 proteins, 16 organisms):
- Caenorhabditis elegans: prmt-5, Protein arginine N-methyltransferase 5 (P46580; experimental; PMID:21531333, PMID:23866019); nuaf-7, Protein arginine methyltransferase NDUFAF7 homolog, mitochondrial (Q09644; by similarity)
- Homo sapiens (Human): PRMT5, Protein arginine N-methyltransferase 5 (O14744; physiological direction left-to-right; experimental; PMID:19011621, PMID:21081503, PMID:23071334, PMID:33762328); PRMT9, Protein arginine N-methyltransferase 9 (Q6P2P2; experimental; PMID:25737013, PMID:25979344, PMID:27387499); NDUFAF7, Protein arginine methyltransferase NDUFAF7, mitochondrial (Q7L592; experimental; PMID:24089531)
- Mus musculus (Mouse): Prmt9, Protein arginine N-methyltransferase 9 (Q3U3W5; by similarity); Prmt5, Protein arginine N-methyltransferase 5 (Q8CIG8; experimental; PMID:28263986); Ndufaf7, Protein arginine methyltransferase NDUFAF7, mitochondrial (Q9CWG8; by similarity)
- Saccharomyces cerevisiae (strain ATCC 204508 / S288c) (Baker's yeast): YKL162C, Protein arginine methyltransferase NDUFAF7 homolog, mitochondrial (P36052; by similarity); HSL7, Protein arginine N-methyltransferase HSL7 (P38274; experimental; PMID:10903903, PMID:16426232, PMID:18515076)
- Xenopus laevis (African clawed frog): prmt9, Protein arginine N-methyltransferase 9 (A0JMU5; by similarity); ndufaf7, Protein arginine methyltransferase NDUFAF7, mitochondrial (Q6GQ37; by similarity); prmt5, Protein arginine N-methyltransferase 5 (Q6NUA1; experimental; PMID:22009756)
- Bos taurus (Bovine): PRMT5, Protein arginine N-methyltransferase 5 (A7YW45; by similarity); NDUFAF7, Protein arginine methyltransferase NDUFAF7, mitochondrial (Q2KHV5; by similarity)
- Danio rerio (Zebrafish) (Brachydanio rerio): ndufaf7, Protein arginine methyltransferase NDUFAF7, mitochondrial (Q08BY0; by similarity)
- Dictyostelium discoideum (Social amoeba): prmt5, Protein arginine N-methyltransferase 5 (Q54KI3; by similarity); midA, Protein arginine methyltransferase NDUFAF7 homolog, mitochondrial (Q54S83; by similarity)
- Drosophila melanogaster (Fruit fly): CG17726, Protein arginine methyltransferase NDUFAF7 homolog, mitochondrial (Q9VGR2; by similarity)
- Macaca fascicularis (Crab-eating macaque) (Cynomolgus monkey): PRMT5, Protein arginine N-methyltransferase 5 (Q4R5M3; by similarity)
- Oryza sativa subsp. indica (Rice): PRMT5, Protein arginine N-methyltransferase 5 (A2X0Q3)
- Oryza sativa subsp. japonica (Rice): PRMT5, Protein arginine N-methyltransferase 5 (Q6YXZ7)
- Pongo abelii (Sumatran orangutan) (Pongo pygmaeus abelii): PRMT5, Protein arginine N-methyltransferase 5 (Q5R698; by similarity)
- Rattus norvegicus (Rat): Ndufaf7, Protein arginine methyltransferase NDUFAF7, mitochondrial (Q5XI79; by similarity)
- Schizosaccharomyces pombe (strain 972 / ATCC 24843) (Fission yeast): SPAC25A8.03c, Protein arginine methyltransferase NDUFAF7 homolog, mitochondrial (O14138; by similarity)
- Xenopus tropicalis (Western clawed frog) (Silurana tropicalis): ndufaf7, Protein arginine methyltransferase NDUFAF7, mitochondrial (Q5BKM6; by similarity)

Literature: PMID:16426232, PMID:18404153, PMID:25979344, PMID:17363895, PMID:24089531, PMID:23071334, PMID:22009756, PMID:18984161, PMID:11413150, PMID:10903903, PMID:23866019, PMID:18515076
